# SCAF4
Organism: Homo sapiens
Identifier: O95104
Protein name: SR-related and CTD-associated factor 4

Regulation collected from pathway and interaction resources:
1. Binding partners, no direction known: WBP4 [DOMINO, SPIKE; PMID 16055720]

Intercellular roles and location: intracellular